Adiponectin receptor signaling regulates lipid metabolism through PPAR nuclear hormone receptors
Molecular Mechanisms of Lipid-Based Metabolic Adaptation Strategies in Response to Cold. Gang Wu, et al. Cells. 2023 May;12(10). PMC10216534, F2

Adiponectin receptor signaling regulates lipid metabolism through PPAR nuclear hormone receptors. The adiponectin receptor AdipoR2 senses membrane rigidification and converts ceramide (Cer) to sphingosine (Sph) via its intrinsic ceramidase activity. Sphingosine is phosphorylated by sphingosine kinases (Sphks) to generate sphingosine 1-phosphate (S1P), which acts as a signaling molecule and induces PPARγ. PPARγ transcriptionally activates stearoyl-CoA desaturases (SCDs) to increase fatty acid desaturation and membrane fluidity. In addition, AdipoR2 can promote PPARα function to enhance fatty acid (FA) catabolism. Upon treatment with saturated fatty acids, AdipoR2 affects the expression of enzymes involved in acyl chain remodeling, UFA synthesis and cholesterol biosynthesis. However, it is not known yet whether these processes are regulated indirectly or by signaling pathways and transcriptional regulators downstream of AdipoR2. P, phosphate; PPARα, peroxisome proliferator-activated receptor-α; PPARγ, peroxisome proliferator-activated receptor-γ; SREBP1, sterol regulatory element-binding protein-1; TF, transcription factor; UFA, unsaturated fatty acid

Text mining of the figure suggests these Homo sapiens genes: SFTA3, SPHK1, SPHK2, PPARA, PPARD, PPARG, MBTPS1, SREBF1
